Proposed MnP-concentration- and intermediate-dependent mechanistic pathways in photochemical CO2 reduction by the ternary hybrid system
PMC12481243
